Automatic matches of the figure's words to Homo sapiens gene names (unchecked): TFAM, TREM2, IRF3, TBK1, TLR4, CGAS, TLR9
Automatic matches of the figure's words to Mus musculus gene names (unchecked): Tfam, Il1b, Trem2, Irf3, Tbk1, Tlr4, Cgas, Tlr9

Caption: Molecular mechanisms of EV-associated DAMPs-mediated neuroinflammation. (1) After an oxidative stimulus, increased levels of reactive oxygen species (ROS) lead to generation of mitochondrial-derived vesicles (MDVs). The process of MDV production can result in delivering oxidised proteins to peroxisome/lysosome degradation or routing them to the multivesicular bodies (MVBs), which will be released as extracellular vesicles (EVs). Several mitochondrial components can be released within MDVs, including mtDNA, cardiolipin, cytochrome C, mitochondrial transcription factor A (TFAM) and N-formyl peptides, which are considered as mitochondrial damage-associated molecular patterns (DAMPs). (2) Mitochondrial DAMPs in EVs can initiate a microglia pro-inflammatory immune response by inducing a conformational change from a normal ramified morphology (resting) to an ameboid form (activated). (3) Mitochondrial DAMPs interact with pattern recognition receptors that include the Toll-like receptor (TLR) family (TLR1 to TLR10). MtDNA can activate a neuroinflammatory response by triggering interferon genes, TLR9 (membrane of the endosome) and the NLRP3 inflammasome. MtDNA can elicit a downstream signalling cascade which activates MAPK and the nuclear transcription factor NF-κB. MtDNA can also activate the NLRP3 inflammasome and through the caspase-1 activation promote the expression of IL-18 and IL-1β. (4) MtDNA is also detected by cGAS, that further binds to STING activating TBK1. The activation of TBK1 leads to IRF3 phosphorylation, translocation into the nucleus and consequent induction of various IFN-stimulated genes. TBK1 also activates the NF-κB signalling pathway, thus increasing the expression of IL-6 and TNF-α, contributing to chronic neuroinflammation and accelerating neuron degeneration. Abbreviations: ATP—adenosine triphosphate; cyt C—cytochrome C; MBVs—multivesicular bodies; MDV—mitochondrial-derived vesicle; mtDNA—mitochondrial deoxynucleic acid; NLPR—NOD-like receptor; RAGE—receptor for advanced glycation end-products; ROS—reactive oxygen species; TFAM—mitochondrial transcription factor A; TLRs—Toll-like receptors; TREM2—triggering receptor expressed on myeloid cells 2; STING—stimulator of interferon genes; TBK1—protein kinase tank-binding kinase 1; IRF3—interferon regulatory factor 3. Created with BioRender.com; accessed on 12 June 2022.
Paper: Mitochondrial Damage-Associated Molecular Patterns Content in Extracellular Vesicles Promotes Early Inflammation in Neurodegenerative Disorders. Cláudia M. Deus, et al. Cells. 2022 Aug;11(15):2364. PMC9367540, F2
Pathway figure: Mitochondrial Damage-Associated Molecular Patterns Content in Extracellular Vesicles Promotes Early Inflammation in Neurodegenerative Disorders
